Organism: Homo sapiens

Regulation collected from pathway and interaction resources:
- C9 (Complement component C9) inhibits [this gene product] [BioGRID, HINT, HPRD, Wang; PMID 1377690, 7523406, 36797260]
- EGFR (Epidermal growth factor receptor) acts on [this gene product] [NetPath, PhosphoPoint, SPIKE; PMID 12577067, 17145710]
- SRC (Proto-oncogene tyrosine-protein kinase Src) acts on [this gene product] [HPRD, PhosphoPoint, SPIKE; PMID 12219031, 16189514]
- Signalling regulators without a cited paper, each activates [this gene product]: TNF [Wang]
- AR (Androgen receptor) regulates transcription of [this gene product] [HTRIdb; PMID 20610535]
- CREB1 (Cyclic AMP-responsive element-binding protein 1) induces transcription of [this gene product] [ExTRI, NTNU.Curated; PMID 24338025]
- REST (RE1-silencing transcription factor) represses transcription of [this gene product] [TRRUST, DoRothEA confidence D; PMID 20421646]
- Binding partners, no direction known: [this gene product] [HINT, NetPath; PMID 17671359, 12577067]; CD9 [HPRD, SPIKE; PMID 1377690, 16189514]; CFTR [HINT, SPIKE; PMID 17110338, 29924966, 17145710]; GRB2 [DOMINO, NetPath, SPIKE; PMID 12577067, 17145710]; SMAD4 [HPRD, SPIKE; PMID 15231748, 16189514]

Intercellular roles and location: cell surface, extracellular, intracellular, ligand, peripheral, plasma membrane, plasma membrane peripheral, receptor, receptor regulator, secreted, secreted receptor, transmembrane
NetPath pathways: Epidermal growth factor receptor (EGFR)

Target: CD59
Identifier: P13987
Protein name: CD59 glycoprotein